Candidate Homo sapiens genes, from OCR of the figure and alias matching: SMO, GLI1, PTCH1, SUFU

Caption: The Hedgehog (Hh) signaling pathway. When Hh ligand binding is not present, the PTCH1 receptor is a negative regulator of the Hh pathway, as it impairs SMO. Upon tethering of Hh to PTCH1, it liberates the SMO. Subsequently, the SMO induces the downstream signal transduction pathway that causes the activation of the transcription factor GLI. As a consequence, the GLI translocates in the nucleus and initiates the Hh-pathway-driven gene expression. Activated GLI (aGLI); inactivated GLI (iGLI)
Paper: Extracellular Matrix Cues Regulate Mechanosensing and Mechanotransduction of Cancer Cells. Claudia Tanja Mierke, et al. Cells. 2024 Jan;13(1). PMC10777970, F7
Pathway figure: Hedgehog (Hh) signaling pathway
